# (GlcA)2 (GlcNAc)1 (S)2
KEGG glycan G13039

## Properties
- Mass: 733.6
- Composition: (GlcA)2 (GlcNAc)1 (S)2

## Pathways
- Glycosaminoglycan degradation (map00531)
- Metabolic pathways (map01100)

## Modules
- Heparan sulfate degradation (M00078)

## Cross-references
- GlyTouCan: G36703PA
- JCGGDB: JCGG-STR016155
